MNXR130335: reaction in the MetaNetX namespace

Reaction: acetyl-CoA + butirosin A = N6'-Acetylbutirosin A + CoA
Not balanced or not checked.
EC numbers: 2.3.1

The same reaction in each source database:
- SABIO-RK 11236: Acetyl-CoA + Butirosin A = Coenzyme A + N6'-Acetylbutirosin A
